wingless-type MMTV integration site family, member 3 (WNT3)
Organism: Homo sapiens

Receptors in cell-cell communication lists:
- FZD 1-10: listed by Kirouac 2010